# 14,16-Hentriacontanedione
KEGG compound C08377
Also called: Hentriacontane-14,16-dione

## Properties
Formula: C31H60O2
Exact mass: 464.4593
Mol weight: 464.81

## Classification
Lipids > FA  Fatty acyls > FA12 Oxygenated hydrocarbons

## Cross-references
CAS: 24724-84-3
PubChem: 10573
ChEBI: 5660
LIPIDMAPS: LMFA12000006
KNApSAcK: C00001251
NIKKAJI: J129.848H
